Pathway figure: Primary myelofibrosis based on results obtained in animal models
Paper: GATA1 insufficiencies in primary myelofibrosis and other hematopoietic disorders: consequences for therapy. Te Ling, et al. Expert Rev Hematol. 2018 Mar;11(3):169-184. PMC6108178, Figure 3
Candidate Homo sapiens genes, from OCR of the figure and alias matching: TPO, JAK2, MPL

Caption: All the driver mutations associated with MPN, increased TPO, MPL, JAK2V617F, CALR or LNK activate the JAK/STAT pathway. Calreticulin (CALR) binds to MPL and induces constitutive activation of JAK/STAT. Lymphocyte linker (LNK) protein, a member of an adaptor protein family, is required to express MPL on the cell surface []. Only in PMF patients, however, activation of JAK/STAT signaling results, by a mechanism stillvpoorly understood, in a RPS14 deficiency which leads to reduced GATA1 mRNA translation in megakaryocytes. Insufficient GATAI content retards megakaryocyte maturation increasing expression of p-selectin on their cell surface and triggering a process of pathological emperipolesis of neutrophils which lead to death of megakaryocytes by para-apoptosis. Dead megakaryocytes release TGF-ß in the microenvironment increasing the bioavailability of this growth factor. TGF-ß is then responsible to activate fibrocytes inducing bone marrow fibrosis.
